Cgnl1 mouse PMID:29016873
GO-CAM causal activity model. Organism: Mus musculus.
Gene products: Cgnl1

Activities:
1. activity of Cgnl1 [mutant phenotype: PMID 29016873]
   is causally upstream of or within angiogenesis [mutant phenotype: PMID 29016873]
2. activity of Cgnl1 [direct assay: PMID 29016873]
   occurs in: endothelial cell [PMID 29016873]
3. activity of Cgnl1 [mutant phenotype: PMID 29016873]
   is causally upstream of or within regulation of protein binding [mutant phenotype: PMID 29016873]
4. activity of Cgnl1 [mutant phenotype: PMID 29016873]
   is causally upstream of or within focal adhesion assembly [mutant phenotype: PMID 29016873]
5. activity of Cgnl1 [mutant phenotype: PMID 29016873]
   is causally upstream of or within establishment of protein localization [mutant phenotype: PMID 29016873]
6. activity of Cgnl1 [mutant phenotype: PMID 29016873]
   is causally upstream of or within extracellular matrix-cell signaling [mutant phenotype: PMID 29016873]
7. activity of Cgnl1 [mutant phenotype: PMID 29016873]
   is causally upstream of or within retina vasculature development in camera-type eye [mutant phenotype: PMID 29016873]